1-hexadecanoyl-2-(4Z,7Z,10Z,13Z,16Z,19Z-docosahexaenoyl)-sn-glycero-3-phosphate (cpd41147) in ModelSEED biochemistry

formula C41H67O8P, charge -2; SMILES CC/C=C\C/C=C\C/C=C\C/C=C\C/C=C\C/C=C\CCC(=O)O[C@H](COC(=O)CCCCCCCCCCCCCCC)COP(=O)([O-])[O-]; InChIKey NXXSEGVRTTVEEI-QPKMWZFCSA-L

Synonyms: (2R)-3-(hexadecanoyloxy)-2-[(4Z,7Z,10Z,13Z,16Z,19Z)-docosa-4,7,10,13,16,19-hexaenoyloxy]propyl phosphate; 1-palmitoyl-2-docosahexaenoyl-sn-glycero-3-phosphate(2-)

ChEBI 82928

Formed in:
- 1-Palmitoylglycerol 3-phosphate + (4Z,7Z,10Z,13Z,16Z,19Z)-Docosahexaenoyl-CoA <=> CoA + 1-hexadecanoyl-2-(4Z,7Z,10Z,13Z,16Z,19Z-docosahexaenoyl)-sn-glycero-3-phosphate (rxn53866)
Consumed in:
- H2O + 1-hexadecanoyl-2-(4Z,7Z,10Z,13Z,16Z,19Z-docosahexaenoyl)-sn-glycero-3-phosphate => Phosphate + 1-hexadecanoyl-2-(4Z,7Z,10Z,13Z,16Z,19Z-docosahexaenoyl)-sn-glycerol (rxn51695)